Regulon: PhoB regulon
Species: Escherichia coli K-12 MG1655
Database: RegulonDB 14.5
Description: PhoB is a dual transcription regulator that activates expression of the Pho regulon in response to environmental Pi. The Pho regulon includes operons and genes whose products are involved in phosphorus uptake and metabolism. Expression of the periplasmic binding proteins for peptide transport, OppA and DppA, is repressed by PhoB. In a proteomic analysis under phosphate-limiting conditions, it was found that up to 400 proteins are differentially expressed PhoB is also involved in bacterial virulence of pathogenic Escherichia coli PhoB also regulates genes involved in the stimulation of cell persister resuscitation PhoB is a response regulator and belongs to the two-component system PhoR/PhoB. Under phosphate-limited conditions, the inner membrane sensor kinase PhoR autophosphorylates.
Encoded by: phoB
Also called: PhoB; PhoT; PhoB response regulator
Active forms: PhoB, DNA-binding transcriptional dual regulator PhoB-phosphorylated
Regulator type: transcription factor
Targets: 64 genes (51 activated, 8 repressed, 5 both)
Site symmetry: direct-repeat
Sequences: binding site in capitals, flanks in lower case

Regulated transcription units and genes:
- mipA (promoter mipAp): mipA, MltA-interacting protein
    activator when phosphorylated, site atccataaatTTTGCATAATTAATGTAAAGaccaggctcg at -146.5 from the transcription start; strong evidence (binding of purified proteins; a person inferred or reviewed a computer inference of sequence function based on similarity to a consensus sequence.; gene expression analysis). PMID 23071782
- hiuH-msrPQ (promoter hiuHp, sigma70): hiuH, hydroxyisourate hydrolase / transthyretin-related protein; msrP, protein-L-methionine sulfoxide reductase catalytic subunit MsrP; msrQ, membrane-bound flavocytochrome MsrQ
    activator when phosphorylated; strong evidence (a person inferred or reviewed a computer inference of sequence function based on similarity to a consensus sequence.; binding of purified proteins; gene expression analysis). PMID 23071782
- ydfH (promoter ydfHp): rspR, DNA-binding transcriptional repressor RspR
    activator when phosphorylated, site gggttattgcTTGTCACAAAAAAGTGGTAgactcatgca at -20.0 from the transcription start; strong evidence (a person inferred or reviewed a computer inference of sequence function based on similarity to a consensus sequence.; binding of purified proteins; gene expression analysis). PMID 23071782
- cusCFBA (promoter cusCp, sigma70): cusC, copper/silver export system outer membrane channel; cusF, copper/silver export system periplasmic binding protein; cusB, copper/silver export system membrane fusion protein; cusA, copper/silver export system RND permease
    activator when phosphorylated, site cttattggcaAAATGACAATTTTGTCATTtttctgtcac at -54.0 from the transcription start; confirmed evidence (author statement; a person inferred or reviewed a computer inference of sequence function based on similarity to a consensus sequence.; binding of purified proteins; chip-seq evidence used in manual assertion; gene expression analysis; high-throughput rna-seq evidence). PMID 23071782, 37067422
- cusRS (promoter cusRp, sigma70): cusR, DNA-binding transcriptional activator CusR; cusS, sensor histidine kinase CusS
    activator when phosphorylated, site gtgacagaaaAATGACAAAATTGTCATTTtgccaataag at -57.0 from the transcription start; confirmed evidence (author statement; a person inferred or reviewed a computer inference of sequence function based on similarity to a consensus sequence.; binding of purified proteins; chip-seq evidence used in manual assertion; gene expression analysis). PMID 23071782, 37067422
- sbcDC (promoter sbcDp, sigma70): sbcD, ATP-dependent structure-specific DNA nuclease - SbcD subunit; sbcC, ATP-dependent structure-specific DNA nuclease - SbcC subunit
    repressor when phosphorylated, site gcgtcagattTATGACAGATTTATGAAAAgctcgtcgca at -93.0 from the transcription start; confirmed evidence (a person inferred or reviewed a computer inference of sequence function based on similarity to a consensus sequence.; binding of purified proteins; manually curated inference based on sequence pattern discovery; chip-seq evidence used in manual assertion; gene expression analysis; high-throughput dna affinity purification (dap) sequencing). PMID 23071782, 23274360, 34824476, 3537313, 37067422
- yhjC (promoter yhjCp, sigma54): rcdB, putative DNA-binding transcriptional regulator YhjC
    activator when phosphorylated; strong evidence (a person inferred or reviewed a computer inference of sequence function based on similarity to a consensus sequence.; binding of purified proteins; gene expression analysis). PMID 23071782
- yegH (promoter yegHp): yegH, inner membrane protein YegH
    activator when phosphorylated; strong evidence (a person inferred or reviewed a computer inference of sequence function based on similarity to a consensus sequence.; binding of purified proteins; gene expression analysis). PMID 23071782
- feaR (promoter feaRp2, sigma70): feaR, DNA-binding transcriptional activator FeaR
    repressor when phosphorylated, site gcttcgtttaTTGCAACACAAATGCAACAataaaaatac at -17.0 from the transcription start; strong evidence (a person inferred or reviewed a computer inference of sequence function based on similarity to a consensus sequence.; binding of purified proteins; gene expression analysis; high-throughput rna-seq evidence). PMID 23071782, 37067422
- prpR (promoter prpRp, sigma70): prpR, DNA-binding transcriptional dual regulator PrpR
    repressor when phosphorylated, site ccgcgtttcaTTGCAACAATTATGAAACAagactaaacc at -24.0 from the transcription start; strong evidence (a person inferred or reviewed a computer inference of sequence function based on similarity to a consensus sequence.; binding of purified proteins; gene expression analysis). PMID 23071782
- phoQ (promoter phoQp5, sigma24): phoQ, sensor histidine kinase PhoQ
    activator when phosphorylated; weak evidence (gene expression analysis). PMID 23274360
- phoU (promoter phoUp, sigma70): phoU, negative regulator of the pho regulon
    activator when phosphorylated; weak evidence (gene expression analysis). PMID 23274360
- ompF (promoter ompFp, sigma70): ompF, outer membrane porin F
    activator when phosphorylated; weak evidence (gene expression analysis). PMID 23274360
- gadXW (promoter gadXp, sigma38): gadX, DNA-binding transcriptional dual regulator GadX; gadW, DNA-binding transcriptional dual regulator GadW
    activator when phosphorylated; weak evidence (gene expression analysis). PMID 23274360
- tktB (promoter tktBp, sigma38): tktB, transketolase 2
    activator when phosphorylated; weak evidence (gene expression analysis). PMID 23274360
- adiC (promoter adiCp7, sigma32): adiC, arginine:agmatine antiporter
    activator when phosphorylated; weak evidence (gene expression analysis). PMID 23274360
- cra (promoter fruRp8, sigma32): cra, DNA-binding transcriptional regulator Cra
    repressor when phosphorylated; weak evidence (gene expression analysis). PMID 23274360
- ytfK (promoter ytfKp1, sigma38): ytfK, stringent response modulator YtfK
    activator when phosphorylated, site ggtaaaaaaaGTTATACGCGGTGGAAACAttgcccggat at -36.0 from the transcription start; weak evidence (a person inferred or reviewed a computer inference of sequence function based on similarity to a consensus sequence.; gene expression analysis). PMID 17020555, 21538251
    activator when phosphorylated, site ttctgaataaTTGTAACCTTTAGGTAAAAaaagttatac at -58.0 from the transcription start; weak evidence (a person inferred or reviewed a computer inference of sequence function based on similarity to a consensus sequence.; gene expression analysis). PMID 17020555, 21538251
- pstSCA (promoter pstSp2, sigma38): pstS, phosphate ABC transporter periplasmic binding protein; pstC, phosphate ABC transporter membrane subunit PstC; pstA, phosphate ABC transporter membrane subunit PstA
    activator when phosphorylated, site ctttatctctCTGTCATAAAACTGTCATAttccttacat at -54.0 from the transcription start; confirmed evidence (chip-seq evidence used in manual assertion; a person inferred or reviewed a computer inference of sequence function based on similarity to a consensus sequence.; binding of cellular extracts; site mutation; gene expression analysis; high-throughput rna-seq evidence; high-throughput dna affinity purification (dap) sequencing). PMID 23274360, 32108145, 37067422, 34824476, 2651888, 3054125
    activator when phosphorylated, site tgtcatattcCTTACATATAACTGTCACCtgtttgtcct at -32.0 from the transcription start; confirmed evidence (a person inferred or reviewed a computer inference of sequence function based on similarity to a consensus sequence.; binding of cellular extracts; site mutation; gene expression analysis; high-throughput dna affinity purification (dap) sequencing). PMID 23274360, 32108145, 34824476, 2651888, 3054125, 8729576
- ompF (promoter ompFp2, sigma38): ompF, outer membrane porin F
    activator when phosphorylated; weak evidence (gene expression analysis). PMID 23274360
- asr (promoter asrp2, sigma38): asr, periplasmic chaperone Asr
    activator when phosphorylated, site aaaccaaccaCTCACGGAAGTCTGCCATTcccagggata at -30.0 from the transcription start; strong evidence (a person inferred or reviewed a computer inference of sequence function based on similarity to a consensus sequence.; binding of cellular extracts; gene expression analysis). PMID 10094685
- agp: agp, glucose-1-phosphatase
    repressor when phosphorylated, site cccggaaaaaAGTCATATTTCTGTCACActctttagtg at -44.0 from the first gene; strong evidence (manually curated inference based on sequence pattern discovery; chip-seq evidence used in manual assertion; high-throughput rna-seq evidence). PMID 37067422
- feaR: feaR, DNA-binding transcriptional activator FeaR
    repressor when phosphorylated, site taaaaatacaTTTCACAGAGCGAAAACGtgccatgaac at -14.0 from the first gene; weak evidence (chip-seq evidence used in manual assertion; high-throughput rna-seq evidence). PMID 37067422
- yoaI: yoaI, protein YoaI
    activator when phosphorylated, site tcaggcgaacTGTCATCAAACTGCCATTtgtgcacgct at -59.0 from the first gene; weak evidence (chip-seq evidence used in manual assertion; high-throughput rna-seq evidence). PMID 37067422
- amn: amn, AMP nucleosidase
    activator when phosphorylated, site tacacttttgTTTCACATTTCTGTGACAtactatcgga at -51.0 from the first gene; weak evidence (chip-seq evidence used in manual assertion; high-throughput rna-seq evidence). PMID 37067422
- ugpB: ugpB, sn-glycerol 3-phosphate ABC transporter periplasmic binding protein
    activator when phosphorylated, site gtcaccgcctTGTCATCTTTCTGACACCttactatctt at -127.0 from the first gene; confirmed evidence (binding of purified proteins; chip-seq evidence used in manual assertion; a person inferred or reviewed a computer inference of sequence function based on similarity to a consensus sequence.; high-throughput rna-seq evidence; high-throughput dna affinity purification (dap) sequencing). PMID 37067422, 34824476, 1987150
- ugpBAECQ (promoter ugpBp2, sigma70): ugpB, sn-glycerol 3-phosphate ABC transporter periplasmic binding protein; ugpA, sn-glycerol 3-phosphate ABC transporter membrane subunit UgpA; ugpE, sn-glycerol 3-phosphate ABC transporter membrane subunit UgpE; ugpC, sn-glycerol 3-phosphate ABC transporter ATP binding subunit; ugpQ, glycerophosphodiester phosphodiesterase UgpQ
    activator, site gtcaccgcctTGTCATCTTTCTGACACCttactatctt at -26.0 from the transcription start; strong evidence (binding of purified proteins; chip-seq evidence used in manual assertion; a person inferred or reviewed a computer inference of sequence function based on similarity to a consensus sequence.; high-throughput dna affinity purification (dap) sequencing). PMID 1987150, 34824476, 37067422
    repressor when phosphorylated, site tgacaccttaCTATCTTACAAATGTAACAaaaaagttat at -4.0 from the transcription start; strong evidence (binding of purified proteins; a person inferred or reviewed a computer inference of sequence function based on similarity to a consensus sequence.; gene expression analysis; high-throughput dna affinity purification (dap) sequencing). PMID 1987150, 23274360, 34824476
    repressor, site gtcaccgcctTGTCATCTTTCTGACACCttactatctt at -26.0 from the transcription start; strong evidence (binding of purified proteins; chip-seq evidence used in manual assertion; a person inferred or reviewed a computer inference of sequence function based on similarity to a consensus sequence.; high-throughput dna affinity purification (dap) sequencing). PMID 1987150, 34824476, 37067422
- yibT: yibT, protein YibT
    activator when phosphorylated, site ctaatgacatTGTAATAGTTCTGTAACGtaatcattaa at -200.0 from the first gene; weak evidence (chip-seq evidence used in manual assertion; high-throughput rna-seq evidence). PMID 37067422
- phnC: phnC, phosphonate/phosphate ABC transporter ATP binding subunit
    activator when phosphorylated, site gtcacttttaATTAACCAAATCGTCACAataatccgcc at -53.0 from the first gene; weak evidence (chip-seq evidence used in manual assertion; high-throughput rna-seq evidence). PMID 37067422
- pitB (promoter pitBp, sigma70): pitB, metal phosphate:H+ symporter PitB
    repressor when phosphorylated; weak evidence (inferred from mutant phenotype). PMID 11489853
- phoA-psiF (promoter phoAp, sigma70): phoA, alkaline phosphatase; psiF, phosphate starvation-inducible protein PsiF
    activator when phosphorylated, site ttttcaacagCTGTCATAAAGTTGTCACGgccgagactt at -31.0 from the transcription start; confirmed evidence (binding of cellular extracts; site mutation; manually curated inference based on sequence pattern discovery; chip-seq evidence used in manual assertion; gene expression analysis; high-throughput rna-seq evidence). PMID 23274360, 37067422, 3537313
- phoBR (promoter phoBp, sigma70): phoB, DNA-binding transcriptional dual regulator PhoB; phoR, sensor histidine kinase PhoR
    activator when phosphorylated, site tgcgacgagcTTTTCATAAATCTGTCATAaatctgacgc at -31.0 from the transcription start; confirmed evidence (a person inferred or reviewed a computer inference of sequence function based on similarity to a consensus sequence.; binding of purified proteins; manually curated inference based on sequence pattern discovery; chip-seq evidence used in manual assertion; gene expression analysis; high-throughput dna affinity purification (dap) sequencing). PMID 23071782, 23274360, 34824476, 3537313, 37067422
- ugpBAECQ (promoter ugpBp1, sigma70): ugpB, sn-glycerol 3-phosphate ABC transporter periplasmic binding protein; ugpA, sn-glycerol 3-phosphate ABC transporter membrane subunit UgpA; ugpE, sn-glycerol 3-phosphate ABC transporter membrane subunit UgpE; ugpC, sn-glycerol 3-phosphate ABC transporter ATP binding subunit; ugpQ, glycerophosphodiester phosphodiesterase UgpQ
    activator when phosphorylated, site tgacaccttaCTATCTTACAAATGTAACAaaaaagttat at -52.0 from the transcription start; strong evidence (binding of purified proteins; a person inferred or reviewed a computer inference of sequence function based on similarity to a consensus sequence.; gene expression analysis; high-throughput rna-seq evidence; high-throughput dna affinity purification (dap) sequencing). PMID 23274360, 37067422, 34824476, 1987150
    activator when phosphorylated, site tgtaacaaaaAAGTTATTTTTCTGTAATTcgagcatgtc at -30.0 from the transcription start; strong evidence (binding of purified proteins; a person inferred or reviewed a computer inference of sequence function based on similarity to a consensus sequence.; gene expression analysis; high-throughput rna-seq evidence; high-throughput dna affinity purification (dap) sequencing). PMID 1987150, 23274360, 37067422, 34824476
- psiE (promoter psiEp, sigma70): psiE, putative phosphate starvation-inducible protein PsiE
    activator when phosphorylated, site ccaaatccagGTTGAACAAAACATACACAaaaaatatag at -53.0 from the transcription start; strong evidence (a person inferred or reviewed a computer inference of sequence function based on similarity to a consensus sequence.; binding of purified proteins; gene expression analysis). PMID 10986267
    activator when phosphorylated, site atacacaaaaAATATAGATCTCCGTCACAtttttgcgtt at -31.0 from the transcription start; strong evidence (a person inferred or reviewed a computer inference of sequence function based on similarity to a consensus sequence.; binding of purified proteins; gene expression analysis). PMID 10986267
- phoE (promoter phoEp, sigma70): phoE, outer membrane porin PhoE
    activator when phosphorylated, site tttgttgcgcGGGATCAGCAAGCCTAGCGGcagttgttta at -113.0 from the transcription start; strong evidence (binding of cellular extracts; site mutation; gene expression analysis; high-throughput rna-seq evidence). PMID 23274360, 37067422, 2828642
    activator when phosphorylated, site agcggcagttGTTTACGCTTTTATTACAGatttaataaa at -88.0 from the transcription start; confirmed evidence (binding of cellular extracts; site mutation; manually curated inference based on sequence pattern discovery; chip-seq evidence used in manual assertion; gene expression analysis; high-throughput rna-seq evidence; high-throughput dna affinity purification (dap) sequencing). PMID 23274360, 37067422, 34824476, 2828642
    activator when phosphorylated, site tattattaatCTGTAATATATCTTTAACAatctcaggtt at -32.0 from the transcription start; strong evidence (binding of cellular extracts; site mutation; gene expression analysis; high-throughput rna-seq evidence; high-throughput dna affinity purification (dap) sequencing). PMID 23274360, 37067422, 34824476, 2828642
- phnCDEEFGHIJKLMNOP (promoter phnCp, sigma70): phnC, phosphonate/phosphate ABC transporter ATP binding subunit; phnD, phosphonate/phosphate ABC transporter periplasmic binding protein; phnE1, phosphonate/phosphate ABC transporter membrane subunit PhnE1; phnF, putative transcriptional regulator PhnF; phnG, carbon-phosphorus lyase core complex subunit PhnG; phnH, carbon-phosphorus lyase core complex subunit PhnH; phnI, carbon-phosphorus lyase core complex subunit PhnI; phnJ, carbon-phosphorus lyase core complex subunit PhnJ; phnK, carbon-phosphorus lyase ATP-binding protein PhnK; phnL, carbon-phosphorus lyase ATP-binding protein PhnL; phnM, RPnTP hydrolase; phnN, ribose 1,5-bisphosphate phosphokinase; phnO, aminoalkylphosphonate N-acetyltransferase; phnP, 5-phospho-α-D-ribosyl 1,2-cyclic phosphate phosphodiesterase
    activator when phosphorylated; strong evidence (a person inferred or reviewed a computer inference of sequence function based on similarity to a consensus sequence.; binding of purified proteins; gene expression analysis; high-throughput rna-seq evidence). PMID 1840580, 2155195, 23274360, 37067422
- pstS (promoter pstSp, sigma70): pstS, phosphate ABC transporter periplasmic binding protein
    activator when phosphorylated, site tgtcatattcCTTACATATAACTGTCACCtgtttgtcct at -32.0 from the transcription start; confirmed evidence (a person inferred or reviewed a computer inference of sequence function based on similarity to a consensus sequence.; binding of cellular extracts; site mutation; gene expression analysis; high-throughput dna affinity purification (dap) sequencing). PMID 23274360, 32108145, 34824476, 2651888, 3054125, 8729576
    activator when phosphorylated, site ctttatctctCTGTCATAAAACTGTCATAttccttacat at -54.0 from the transcription start; confirmed evidence (chip-seq evidence used in manual assertion; a person inferred or reviewed a computer inference of sequence function based on similarity to a consensus sequence.; binding of cellular extracts; site mutation; gene expression analysis; high-throughput dna affinity purification (dap) sequencing). PMID 23274360, 32108145, 34824476, 37067422, 2651888, 3054125
- phoH (promoter phoHp1, sigma70): phoH, ATP-binding protein PhoH
    activator when phosphorylated, site tttttcatcaCTGTCATCACTCTGTCATCtttccagtag at -31.0 from the transcription start; confirmed evidence (manually curated inference based on sequence pattern discovery; chip-seq evidence used in manual assertion; a person inferred or reviewed a computer inference of sequence function based on similarity to a consensus sequence.; binding of purified proteins; gene expression analysis; high-throughput rna-seq evidence). PMID 23274360, 37067422, 8444794
- eda (promoter edap3): eda, KHG/KDPG aldolase
    repressor when phosphorylated, site tattcagcgcCTTGCGTGAAAAACTGTCCGGtgccgaacag at -53.0 from the transcription start; strong evidence (a person inferred or reviewed a computer inference of sequence function based on similarity to a consensus sequence.; binding of purified proteins; gene expression analysis). PMID 15659677
- asr (promoter asrp, sigma70): asr, periplasmic chaperone Asr
    activator when phosphorylated, site aaaccaaccaCTCACGGAAGTCTGCCATTcccagggata at -30.0 from the transcription start; strong evidence (a person inferred or reviewed a computer inference of sequence function based on similarity to a consensus sequence.; binding of cellular extracts; gene expression analysis). PMID 10094685
- argP (promoter argPp): argP, DNA-binding transcriptional dual regulator ArgP
    activator when phosphorylated, site tatatgcaacCTGACACAAAATTGTGTCAtagtgcagga at -27.0 from the transcription start; weak evidence (a person inferred or reviewed a computer inference of sequence function based on similarity to a consensus sequence.; gene expression analysis). PMID 10589831
- amn (promoter amnp1): amn, AMP nucleosidase
    activator when phosphorylated, site cgatcttcgcCTTACACTTTTGTTTCACAtttctgtgac at -33.0 from the transcription start; weak evidence (automated inference based on similarity to consensus sequences; gene expression analysis; high-throughput rna-seq evidence). PMID 17020555, 37067422
- yibD (promoter yibDp1, sigma70): waaH, UDP-glucuronate:LPS(HepIII) glycosyltransferase
    activator when phosphorylated, site tgaggataatCTGTTAAATATGTAAAATCCTGTCAGTgtaataaaga at -113.0 from the transcription start; weak evidence (automated inference based on similarity to consensus sequences; gene expression analysis). PMID 17020555
    activator when phosphorylated, site gtgctgatctCTTATATAGCTGCTCTCATTatctctctac at -59.5 from the transcription start; weak evidence (automated inference based on similarity to consensus sequences; gene expression analysis). PMID 17020555
